# TAF7L (TATA-box binding protein associated factor 7 like)

Organism: Homo sapiens
Source: CollecTRI2
Regulator class: candidate transcription cofactor
Content: signed links from curated resources and from text mining of abstracts (ExTRI2); counts in brackets are statements of an increase or a decrease

Activated targets (1):
- FSCN1 (fascin actin-bundling protein 1): ExTRI2; PMID 17242199

Targets with no sign in the literature, given a positive sign by the database's default rules (1):
- SPATC1 (spermatogenesis and centriole associated 1): ExTRI2; PMID 31065688
